MNXR160265: Phosphatidate phosphatase(18:2(9Z,12Z)/16:1(9Z))

Reaction: 1,2-Diacyl-sn-glycerol(18:2(9Z,12Z)/16:1(9Z)) (MNXM1091553) + phosphate (MNXM9) = 1-9,12-octadecadienoyl-2-9-hexadecenoyl-sn-glycerol-3-phosphate (MNXM1093563) + H2O (WATER)
Not balanced or not checked.

The same reaction in each source database:
- BiGG PAPA_LNA_HDE_c (Phosphatidate phosphatase(18:2(9Z,12Z)/16:1(9Z))): Phosphate + 1,2-Diacyl-sn-glycerol(18:2(9Z,12Z)/16:1(9Z)) = H2O H2O + 1-9,12-octadecadienoyl-2-9-hexadecenoyl-sn-glycerol-3-phosphate
